Operon: ssrA
Organism: Escherichia coli K-12 MG1655
Source: RegulonDB 14.5
Location: 2755593-2755955, forward strand
Promoter sequences: the transcription start is the capital letter

Genes in order:
1. ssrA (b2621): tmRNA

Transcription units:
- ssrA, from promoter ssrAp (sigma70), start -7 from ssrA, sequence tttaacgataacgccattgaggctggtcatggcgctcataaatctggtatacttacctttAcacattggggctgattctgg. Weak evidence.
